A compound

Properties:
- Formula: C20H25NO2
- Exact mass: 311.1885
- Mol weight: 311.418

Name of this compound: Allocain-S
KEGG compound C14174

Cross-references:
- PubChem: 7846986
- ChEBI: 34530
- NIKKAJI: J2.788.157B
